MNXR158714: Medium-Chain Acyl Coenzyme A Dehydrogenase

Reaction: H2O2 (MNXM732620) + 2E,4Z,7Z,10Z-Hexadecatetraenoyl Coenzyme A (MNXM744486) = O2 (MNXM735438) + 4Z,7Z,10Z-Hexadecatrienoyl Coenzyme A (MNXM744485)
Mass and charge balanced.

The same reaction in each source database:
- BiGG HMR_3456 (Medium-Chain Acyl Coenzyme A Dehydrogenase): Hydrogen peroxide + 2E,4Z,7Z,10Z-Hexadecatetraenoyl Coenzyme A = O2 O2 + 4Z,7Z,10Z-Hexadecatrienoyl Coenzyme A
- BiGG RE2994X (Acyl Coenzyme A Oxidase): Hydrogen peroxide + 2E,4Z,7Z,10Z-Hexadecatetraenoyl Coenzyme A = O2 O2 + 4Z,7Z,10Z-Hexadecatrienoyl Coenzyme A
